probable glyceraldehyde-3-phosphate dehydrogenase (PA3001)

Organism: Pseudomonas aeruginosa PAO1
Location: Outer Membrane Vesicle
General function: glucose metabolic process, oxidation-reduction process
Specific function: oxidoreductase activity, acting on the aldehyde or oxo group of donors, NAD or NADP as acceptor, NADP binding, NAD binding

Gene Ontology
Function: oxidoreductase activity, acting on the aldehyde or oxo group of donors, NAD or NADP as acceptor; NADP binding; NAD binding
Process: glucose metabolic process; oxidation-reduction process